Organism: Homo sapiens
Source: DisGeNet, disease

Members (15):
AGT, ALB, DDIT3, DES, EDN1, EDNRB, F2, HPSE, ICAM1, ITGB2, NES, NPHS2, REN, SOD1, VIM

Category: Nephrosis